Organism: Arabidopsis thaliana
Source: AGRIS AtRegNet

Repressed targets (2):
- DWF4 (AT3G50660), Cytochrome P450 superfamily protein: direct, He et al. 2005, PMID 15681342
- CPD (AT5G05690), Cytochrome P450 superfamily protein: direct, He et al. 2005, PMID 15681342

Regulon: BZR1 regulon
Regulator gene: AT1G75080, Brassinosteroid signaling positive regulator (BZR1) family protein
